Reaction: Xylan (8 backbone units, 2 glcur side chain) [side 1] = Xylan (8 backbone units, 2 glcur side chain) [side 2]
Mass and charge balanced. Transport between compartments.
Compounds:
- Xylan (8 backbone units, 2 glcur side chain) (MNXM147620; biggM:xylan8)

The same reaction in each source database:
- BiGG: Xylan (8 backbone units, 2 glcur side chain) [model boundary] = Xylan (8 backbone units, 2 glcur side chain) [extracellular]

Names: Xylan (8 backbone units, 2 glcur side chain) exchange

Source identifiers: BiGG EX_xylan8_e
MetaNetX MNXR143092
